Regulon: serC regulon
Organism: Phenylobacterium zucineum HLK1
Source: RegPrecise 3
Regulator type: RNA regulatory element
Size: 2 genes in 1 operons
Method: comparative genomics reconstruction; positions are relative to the first gene's start codon
Biological process: Serine biosynthesis
Regulator family: RF00517
Regulog: serC - Caulobacterales

Regulated operons:
Operon serC-serA
  Element: CCGGCGGGCCACGCC... at -45 (score 47.1)
  serC (PHZ_c3273): Phosphoserine aminotransferase (EC 2.6.1.52)
  serA (PHZ_c3272): D-3-phosphoglycerate dehydrogenase (EC 1.1.1.95)
